Ankrah2021 - Genome scale metabolic model of Drosophila gut microbe Acetobacter tropicalis (BioModels MODEL2002040004): ROS detoxification
Organism: Acetobacter tropicalis
2 reactions and 1 gene.

reaction | equation | compartment | EC | gene rule | PMID
PRDX: Peroxidase (multiple substrates) | Hydrogen peroxide + Methanol <-> Formaldehyde + 2 H2O | cytoplasm | 1.11.1.6 | AtDm6_0903 | -
CAT: Catalase | 2 Hydrogen peroxide -> 2 H2O + O2 | cytoplasm | 1.11.1.6 | AtDm6_0903 | - Closed in the default model.